Pathway: L-methionine biosynthesis via de novo pathway
Organism: Salmonella agona (strain SL483)

Class: Amino-acid biosynthesis

Sub-pathway: L-methionine from L-homocysteine (MetE route)
Step 1 of 1: 5-methyltetrahydropteroyltriglutamate--homocysteine methyltransferase, gene metE (SeAg_B4194), UniProt B5EZU1, EC 2.1.1.14
  5-methyltetrahydropteroyltri-L-glutamate + L-homocysteine = tetrahydropteroyltri-L-glutamate + L-methionine [RHEA:21196]
  Cofactors: Zn(2+)
  Function: Catalyzes the transfer of a methyl group from 5-methyltetrahydrofolate to homocysteine resulting in methionine formation.
  Evidence for the pathway: by sequence model

Sub-pathway: O-succinyl-L-homoserine from L-homoserine
Step 1 of 1: Homoserine O-succinyltransferase, gene metAS (SeAg_B4428), UniProt B5F1J1, EC 2.3.1.46
  L-homoserine + succinyl-CoA = O-succinyl-L-homoserine + CoA [RHEA:22008]
  Location: Cytoplasm
  Evidence for the pathway: by sequence model
